Operon: sleB to ypeB operon
Species: Bacillus subtilis 168
Database: SubtiWiki

Genes in order:
1. sleB (BSU_22930): spore cortex-lytic enzyme
2. ypeB (BSU_22920): germination protein

Sigma factor: sigG
